2,3,5-(triglutathion-S-yl)hydroquinone
Rattus norvegicus, Comparative Toxicogenomics Database, MeSH C078765

2,3,5-(triglutathion-S-yl)hydroquinone results in increased expression of mRNA:
- Anxa2, Atp1b1, B2m, Cox4i1, Mgst1, Pcolce, Plau, Rab12 (PMID 14587099)

2,3,5-(triglutathion-S-yl)hydroquinone results in increased expression of protein:
- Braf, Raf1 (PMID 21813464)
- Ccnd1 (PMID 21693435)

2,3,5-(triglutathion-S-yl)hydroquinone results in decreased expression of mRNA:
- Cd36, Fabp5 (PMID 14587099)

2,3,5-(triglutathion-S-yl)hydroquinone results in increased expression of protein modified form:
- Mapk1, Mapk3 (PMID 21813464)

2,3,5-(triglutathion-S-yl)hydroquinone results in increased phosphorylation of protein:
- Mapk1, Mapk3 (PMID 15129024)

2,3,5-(triglutathion-S-yl)hydroquinone results in increased mutagenesis of gene:
- Tsc2 (PMID 26333016)

Interactions in context:
- TSC2 protein affects the reaction [2,3,5-(triglutathion-S-yl)hydroquinone results in increased expression of BRAF protein] (PMID 21813464)
- TSC2 protein affects the reaction [2,3,5-(triglutathion-S-yl)hydroquinone results in increased expression of CCND1 protein] (PMID 21813464)
- 2,3,5-(triglutathion-S-yl)hydroquinone affects the localization of and results in increased expression of CDKN1B protein (PMID 21693435)
- [TSC2 protein mutant form co-treated with 2,3,5-(triglutathion-S-yl)hydroquinone] results in increased expression of EIF4EBP1 protein modified form (PMID 21813464)
- 2,3,5-(triglutathion-S-yl)hydroquinone results in increased expression of and results in increased activity of MAPK1 protein (PMID 26333016)
- TSC2 protein affects the reaction [2,3,5-(triglutathion-S-yl)hydroquinone results in increased expression of MAPK1 protein modified form] (PMID 21813464)
- 2,3,5-(triglutathion-S-yl)hydroquinone results in increased expression of and results in increased activity of MAPK3 protein (PMID 26333016)
- TSC2 protein affects the reaction [2,3,5-(triglutathion-S-yl)hydroquinone results in increased expression of MAPK3 protein modified form] (PMID 21813464)
- TSC2 protein affects the reaction [2,3,5-(triglutathion-S-yl)hydroquinone results in increased expression of RAF1 protein] (PMID 21813464)
